Regulon: ArgR regulon
Organism: Shewanella halifaxensis HAW-EB4
Source: RegPrecise 3
Regulator type: Transcription factor
Regulation mode: repressor (activator)
Size: 32 genes in 17 operons
Method: comparative genomics reconstruction; positions are relative to the first gene's start codon
Biological process: Arginine degradation; Arginine biosynthesis
Effector: Arginine
Regulator family: ArgR
Regulator locus tag: Shal_0902
Regulog: ArgR - Shewanellaceae

Regulated operons:
Operon argW
  Site: GTTGAATGGATATTCAAT at -91 (score 4.9)
  argW (Shal_3114): Predicted arginine uptake transporter, COG3314 family
Operon argA
  Site: AATGAATTTAAATGCACT at -100 (score 5.6)
  argA (Shal_0432): N-acetylglutamate synthase (EC 2.3.1.1)
Operon argC
  Site: CCTAAATATATATTCAAA at -267 (score 4.5)
  argC (Shal_4093): N-acetyl-gamma-glutamyl-phosphate reductase (EC 1.2.1.38)
Operon aprE2
  Sites: TCAGCATTTAAATTCAAG at -301 (score 4.4); TTTGAACTATTATTCAAC at -198 (score 4.6)
  aprE2 (Shal_0969): Cold-active alkaline serine protease (EC 3.4.21.62)
Operon SO2306
  Site: TATGCATAACTATTCAGT at -103 (score 4.9)
  SO2306 (Shal_2217): Cell division protein FtsK
Operon astC-astA-astD-SO0620
  Site: TATGACTATTTATGCTTA at -242 (score 4)
  astC (Shal_3610): Acetylornithine aminotransferase (EC 2.6.1.11) / N-succinyl-L,L-diaminopimelate aminotransferase (EC 2.6.1.17) / Succinylornithine transaminase (EC 2.6.1.81)
  astA (Shal_3609): Arginine N-succinyltransferase (EC 2.3.1.109)
  astD (Shal_3608): Succinylglutamic semialdehyde dehydrogenase (EC 1.2.1.71)
  SO0620 (Shal_3607): Conserved hypothetical protein
Operon Swoo_0949
  Sites: TTTGCTTAAAAATTGATT at -102 (score 4.3); ATTGATTTAATATTAGCT at -91 (score 3.7)
  Swoo_0949 (Shal_0816): Peptidase U32
Operon SO0762
  Site: AACGCATAAAAATGCACC at -155 (score 4.4)
  SO0762 (Shal_0887): Isochorismate hydrolase (EC 3.3.2.1)
Operon argB-argF-argG-argH
  Site: AGTGCATAAAGATTCATT at -53 (score 4.9)
  argB (Shal_4092): Acetylglutamate kinase (EC 2.7.2.8)
  argF (Shal_4091): Ornithine carbamoyltransferase (EC 2.1.3.3)
  argG (Shal_4090): Argininosuccinate synthase (EC 6.3.4.5)
  argH (Shal_4089): Argininosuccinate lyase (EC 4.3.2.1)
Operon astB
  Sites: ATTTCATTAATAGTCATC at -169 (score 4.1); TGTGCATTTTGATGCAAA at -137 (score 4.6)
  astB (Shal_1604): Succinylarginine dihydrolase (EC 3.5.3.23)
Operon artI-artQ-artM
  Sites: AATGAATTATTATTCAAC at -228 (score 5.3); CTTGAATTTTTAATCAAA at -98 (score 4.7)
  artI (Shal_3484): Arginine ABC transporter, substrate-binding protein
  artQ (Shal_3485): Arginine ABC transporter, permease protein
  artM (Shal_3486): Arginine ABC transporter, ATP-binding protein
Operon gltB-gltD
  Sites: TATGCATAAATAAGCAAA at -355 (score 4.6); AGTGACTACCATTTCACT at -331 (score 3.8); TCTGCAAGAAAAATCACT at -310 (score 4)
  gltB (Shal_1061): Glutamate synthase [NADPH] large chain (EC 1.4.1.13)
  gltD (Shal_1060): Glutamate synthase [NADPH] small chain (EC 1.4.1.13)
Operon argE
  Sites: ATTGAACATATATACTCT at -122 (score 3.8); TTTGAATATATATTTAGG at -26 (score 4.5)
  argE (Shal_4094): Acetylornithine deacetylase (EC 3.5.1.16)
Operon SO2753
  Site: CATGATATTTAATTCATC at -230 (score 3.9)
  SO2753 (Shal_1686): Prolyl endopeptidase (EC 3.4.21.26)
Operon argR
  Site: AATGAATTTTTATTCACA at -95 (score 5.5)
  argR (Shal_0902): Arginine metabolism transcriptional regulator ArgR
Operon oadG-oadA-oadB
  Sites: GGTGAATATTTATTGAGT at -63 (score 4.8); CATCCATGTTTATTCACA at -43 (score 4.1)
  oadG (Shal_1235): Oxaloacetate decarboxylase gamma chain (EC 4.1.1.3)
  oadA (Shal_1236): Oxaloacetate decarboxylase, alpha chain (EC 4.1.1.3)
  oadB (Shal_1237): Oxaloacetate decarboxylase, beta chain (EC 4.1.1.3)
Operon ilvG-ilvM-ilvE-ilvD-ilvA
  Site: CGTGATTATTAAATCACA at -193 (score 4.2)
  ilvG (Shal_3944): Acetolactate synthase large subunit (EC 2.2.1.6)
  ilvM (Shal_3943): Acetolactate synthase small subunit (EC 2.2.1.6)
  ilvE (Shal_3942): Branched-chain amino acid aminotransferase (EC 2.6.1.42)
  ilvD (Shal_3941): Dihydroxy-acid dehydratase (EC 4.2.1.9)
  ilvA (Shal_3940): Threonine dehydratase biosynthetic (EC 4.3.1.19)
